Tryptamine <=> Calligonine
KEGG reaction R08483

Equation
Tryptamine <=> Calligonine

Compounds
  Tryptamine (C00398, C10H12N2)
  Calligonine (C09089, C12H14N2)

Substrate-product pairs
  Tryptamine / Calligonine (RC01568)

Pathways
  Indole alkaloid biosynthesis (map00901)

Comment
  incomplete reaction
